Pathway: FMN biosynthesis
Organism: Thermofilum pendens (strain DSM 2475 / Hrk 5)

Class: Cofactor biosynthesis

Sub-pathway: FMN from riboflavin (CTP route)
Step 1 of 1: Riboflavin kinase, gene ribK (Tpen_0098), UniProt A1RWC8, EC 2.7.1.161
  riboflavin + CTP = CDP + FMN + H(+) [RHEA:25021]
  Cofactors: Mg(2+)
